1-deoxy-D-xylulose 5-phosphate biosynthesis in Escherichia coli O1:K1 / APEC

Class: Metabolic intermediate biosynthesis

Sub-pathway: 1-deoxy-D-xylulose 5-phosphate from D-glyceraldehyde 3-phosphate and pyruvate
Step 1 of 1: 1-deoxy-D-xylulose-5-phosphate synthase, gene dxs (Ecok1_03860), UniProt A1A890, EC 2.2.1.7
  D-glyceraldehyde 3-phosphate + pyruvate + H(+) = 1-deoxy-D-xylulose 5-phosphate + CO2 [RHEA:12605]
  Cofactors: Mg(2+), thiamine diphosphate
  Function: Catalyzes the acyloin condensation reaction between C atoms 2 and 3 of pyruvate and glyceraldehyde 3-phosphate to yield 1-deoxy-D-xylulose-5-phosphate (DXP).
  Evidence for the pathway: by sequence model
